Dichlorvos
Caenorhabditis elegans, Comparative Toxicogenomics Database, MeSH D004006

Dichlorvos results in increased expression of mRNA:
- cep-1, cyp-29A2, cyp-34A9, daf-16, gpx-5, gpx-6, gst-1, gst-4, hsp-16.1, hsp-16.2, hsp-3, hsp-6, hsp-60, hsp-70, mtl-2, skn-1, sod-1, sod-4 (PMID 23081760)

Dichlorvos results in decreased activity of protein:
- ace-1 (PMID 19202558)
- ACHE (PMID 18569613)

Dichlorvos results in decreased expression of mRNA:
- ctl-2, sod-3 (PMID 23081760)

Dichlorvos affects the expression of mRNA:
- cyp-35A2 (PMID 23081760)
